Protein: SARM1 (sterile alpha and TIR motif containing 1)
Species: Homo sapiens
Database: PhosphoSitePlus regulatory sites
UniProt: Q6SZW1

Modified sites with a known effect (1):
- S548 phosphorylation: AAREMLHsPLPCTGG | function: enzymatic activity, induced | process: apoptosis, induced | PMID 30333228; 37725528
